Eefsec (MGI:MGI:2137092)
Organism: Mus musculus
Type: Gene Ontology causal activity model

Annotated activities:
- Eefsec has GTP binding [PMID 11265756]
- Eefsec has GTPase activity [PMID 22992746]
- Eefsec acts causally upstream of or within selenocysteine incorporation [PMID 10992298]
- Eefsec has protein binding; input Secisbp2 [PMID 22992746]
- Eefsec has ribonucleoprotein complex binding [PMID 22992746]
- Eefsec has selenocysteine insertion sequence binding [PMID 22992746]
- Eefsec has tRNA binding [PMID 10970870]
- Eefsec has translation elongation factor activity [PMID 22992746]
Other statements:
- Eefsec (located in mitochondrion) [PMID 18614015]
- Eefsec (part of ribonucleoprotein complex) [PMID 22992746]